Pathway figure: Genes and proteins of strain S32 potentially involved in pectin catabolism
Paper: Genomic characterization of a pectinolytic isolate of Serratia oryzae isolated from lake water. Nicole Hugouvieux-Cotte-Pattat, et al. J Genomics. 2019;7:64-72. PMC6831795, F3
Automatic matches of the figure's words to Homo sapiens gene names (unchecked): GLA, TCF23

Caption: Genes and proteins of strain S32 potentially involved in pectin catabolism. A: Genetic organization. Genes are symbolized by arrows; their name and ID number are given. B: Proposed metabolic pathway deduced from the predicted protein localization and from the function of homologous proteins. The extracellularly pectate lyase Pel1 generates unsaturated oligogalacturonides (u-oligoGalA) up to dimers (u-diGalA, unsaturated digalacturonide). The activity of outer membrane anchored polygalacturonases, PehA and PehB, generates saturated oligomers up to dimers (oligoGalA, oligogalacturonides; diGalA, digalacturonide). Extracellular oligomers enter the periplasm using the specific outer-membrane porin, KdgM. Short oligomers enter the cytoplasm using two specific transporters, TogMNAB and TogT. In the cytoplasm, they are further cleaved up monomers by the action of the exopolygalacturonase PehX and the oligogalacturonate lyase, Ogl. The two pathways involved in the catabolism of galacturonate (GalA) and unsaturated galacturonate (uGalA) converge to produce a common intermediate, KDG (2-keto-3-deoxygluconate) which is converted to pyruvate and glyceraldehyde 3-phosphate.
